Latanoprost
Felis catus, Comparative Toxicogenomics Database, MeSH D000077338

Effects on cell and tissue processes:
- Latanoprost results in increased vasodilation, in Anterior Eye Segment, Blood Vessels (PMID 10785618)
